trimethyltin
Mus musculus, Comparative Toxicogenomics Database, MeSH C046488

Trimethyltin results in increased expression of mRNA:
- C1qa, C1qb, Casp3, Ccl2, Ccl3, Cflar, Chuk, Hras, Igf1, Il1rn, Jun, Myd88, Ptpn11, Stat3, Tgfb1, Tnf, Tnfrsf1a, Tnfrsf25, Tollip (PMID 21435392)
- Aif1, Atf3, Ccl4, Cd44, Fas, Fasl, Fgf21, Gfap, Hif1a, Ifng, Il10, Itgam, Lcn2, Mki67, Spp1, Tnfaip3 (PMID 24002884)
- Grb2, Il1a, Il1r1, Il6, Il6st, Jak1, Map2k1, Mapk1, Mapk3, Ptpn6, Rac1, Raf1, Rras2, Shc1, Sos1 (PMID 20833246)
- Gclc, Gclm (PMID 25895139)

Trimethyltin results in decreased expression of mRNA:
- Grin2b, Grm3, Il6, Lynx1, Ntf3, Ntrk3 (PMID 24002884)
- Cycs, Map2k6, Srf (PMID 21435392)

Trimethyltin results in increased expression of protein:
- Aif1, Bax, Hmox1, Nos2 (PMID 26756313)
- Il6, Il6ra, Stat3 (PMID 21435392)
- Gfap (PMID 24002884)

Trimethyltin results in increased phosphorylation of protein:
- Mapk8, Mapk9, Nfkbia (PMID 26756313)

Trimethyltin results in decreased expression of protein:
- Bcl2, Bcl2l1 (PMID 25895139)

Trimethyltin results in increased activity of protein:
- Casp3 (PMID 20886113)
- Trp53 (PMID 22634143)

Trimethyltin results in decreased expression of protein modified form:
- Bad (PMID 25895139)

Trimethyltin results in increased expression of protein modified form:
- Casp3 (PMID 25895139)

Trimethyltin results in increased secretion of protein:
- Tnf (PMID 26756313)

Interactions in context:
- magnolol inhibits the reaction [trimethyltin results in increased expression of AIF1 protein] (PMID 26756313)
- 2-(4-morpholinyl)-8-phenyl-4H-1-benzopyran-4-one inhibits the reaction [rottlerin inhibits the reaction [trimethyltin results in decreased expression of BAD protein modified form]] (PMID 25895139)
- rottlerin inhibits the reaction [trimethyltin results in decreased expression of BAD protein modified form] (PMID 25895139)
- 2-(4-morpholinyl)-8-phenyl-4H-1-benzopyran-4-one inhibits the reaction [rottlerin inhibits the reaction [trimethyltin results in increased expression of BAX protein]] (PMID 25895139)
- magnolol inhibits the reaction [trimethyltin results in increased expression of BAX protein] (PMID 26756313)
- rottlerin inhibits the reaction [trimethyltin results in increased expression of BAX protein] (PMID 25895139)
- 2-(4-morpholinyl)-8-phenyl-4H-1-benzopyran-4-one inhibits the reaction [rottlerin inhibits the reaction [trimethyltin results in decreased expression of BCL2 protein]] (PMID 25895139)
- magnolol inhibits the reaction [trimethyltin results in decreased expression of BCL2 protein] (PMID 26756313)
- rottlerin inhibits the reaction [trimethyltin results in decreased expression of BCL2 protein] (PMID 25895139)
- 2-(4-morpholinyl)-8-phenyl-4H-1-benzopyran-4-one inhibits the reaction [rottlerin inhibits the reaction [trimethyltin results in decreased expression of BCL2L1 protein]] (PMID 25895139)
- rottlerin inhibits the reaction [trimethyltin results in decreased expression of BCL2L1 protein] (PMID 25895139)
- 2-(4-morpholinyl)-8-phenyl-4H-1-benzopyran-4-one inhibits the reaction [rottlerin inhibits the reaction [trimethyltin results in increased expression of CASP3 protein modified form]] (PMID 25895139)
- HR protein affects the reaction [trimethyltin results in increased activity of CASP3 protein] (PMID 20886113)
- magnolol inhibits the reaction [trimethyltin results in increased expression of CASP3 protein modified form] (PMID 26756313)
- rottlerin inhibits the reaction [trimethyltin results in increased expression of CASP3 protein modified form] (PMID 25895139)
- 2-(4-morpholinyl)-8-phenyl-4H-1-benzopyran-4-one inhibits the reaction [rottlerin promotes the reaction [trimethyltin results in increased expression of GCLC mRNA]] (PMID 25895139)
- rottlerin promotes the reaction [trimethyltin results in increased expression of GCLC mRNA] (PMID 25895139)
- 2-(4-morpholinyl)-8-phenyl-4H-1-benzopyran-4-one inhibits the reaction [rottlerin promotes the reaction [trimethyltin results in increased expression of GCLM mRNA]] (PMID 25895139)
- rottlerin promotes the reaction [trimethyltin results in increased expression of GCLM mRNA] (PMID 25895139)
- magnolol inhibits the reaction [trimethyltin results in increased expression of GFAP protein] (PMID 26756313)
- magnolol inhibits the reaction [trimethyltin results in increased expression of HMOX1 protein] (PMID 26756313)
- HR protein affects the susceptibility to trimethyltin (PMID 20886113)
- 1,3-dihydro-1-(1-((4-(6-phenyl-1H-imidazo(4,5-g)quinoxalin-7-yl)phenyl)methyl)-4-piperidinyl)-2H-benzimidazol-2-one inhibits the reaction [[trimethyltin chloride results in increased abundance of trimethyltin] which results in increased expression of HSD11B1 mRNA] (PMID 30993381)
- 2-(2-amino-3-methoxyphenyl)-4H-1-benzopyran-4-one inhibits the reaction [[trimethyltin chloride results in increased abundance of trimethyltin] which results in increased expression of HSD11B1 mRNA] (PMID 30993381)
- Corticosterone promotes the reaction [[trimethyltin chloride results in increased abundance of trimethyltin] which results in increased expression of HSD11B1 mRNA] (PMID 30993381)
- LY 290042 inhibits the reaction [[trimethyltin chloride results in increased abundance of trimethyltin] which results in increased expression of HSD11B1 mRNA] (PMID 30993381)
- Mifepristone inhibits the reaction [Corticosterone promotes the reaction [[trimethyltin chloride results in increased abundance of trimethyltin] which results in increased expression of HSD11B1 mRNA]] (PMID 30993381)
- SB 203580 inhibits the reaction [[trimethyltin chloride results in increased abundance of trimethyltin] which results in increased expression of HSD11B1 mRNA] (PMID 30993381)
- Spironolactone inhibits the reaction [Corticosterone promotes the reaction [[trimethyltin chloride results in increased abundance of trimethyltin] which results in increased expression of HSD11B1 mRNA]] (PMID 30993381)
- [[trimethyltin chloride results in increased abundance of trimethyltin] which co-treated with Corticosterone] results in increased expression of HSD11B1 mRNA (PMID 30993381)
- [trimethyltin chloride results in increased abundance of trimethyltin] which results in increased activity of HSD11B1 protein (PMID 30993381)
- [trimethyltin chloride results in increased abundance of trimethyltin] which results in increased expression of HSD11B1 mRNA (PMID 30993381)
- 11-dehydrocorticosterone promotes the reaction [[trimethyltin chloride results in increased abundance of trimethyltin] which results in increased expression of IL6 mRNA] (PMID 30993381)
- 1,3-dihydro-1-(1-((4-(6-phenyl-1H-imidazo(4,5-g)quinoxalin-7-yl)phenyl)methyl)-4-piperidinyl)-2H-benzimidazol-2-one inhibits the reaction [[trimethyltin chloride results in increased abundance of trimethyltin] which results in increased expression of IL6 mRNA] (PMID 30993381)
- 2-(2-amino-3-methoxyphenyl)-4H-1-benzopyran-4-one inhibits the reaction [[trimethyltin chloride results in increased abundance of trimethyltin] which results in increased expression of IL6 mRNA] (PMID 30993381)
- Corticosterone promotes the reaction [[trimethyltin chloride results in increased abundance of trimethyltin] which results in increased expression of IL6 mRNA] (PMID 30993381)
- Dexamethasone inhibits the reaction [[trimethyltin chloride results in increased abundance of trimethyltin] which results in increased expression of IL6 mRNA] (PMID 30993381)
- IL6 results in decreased susceptibility to trimethyltin (PMID 21435392)
- INS1 protein inhibits the reaction [[trimethyltin chloride results in increased abundance of trimethyltin] which results in increased expression of IL6 mRNA] (PMID 30993381)
- LY 290042 inhibits the reaction [[trimethyltin chloride results in increased abundance of trimethyltin] which results in increased expression of IL6 mRNA] (PMID 30993381)
- Resveratrol analog inhibits the reaction [[trimethyltin chloride results in increased abundance of trimethyltin] which results in increased expression of IL6 mRNA] (PMID 30993381)
- SB 203580 inhibits the reaction [[trimethyltin chloride results in increased abundance of trimethyltin] which results in increased expression of IL6 mRNA] (PMID 30993381)
- Spironolactone inhibits the reaction [Corticosterone promotes the reaction [[trimethyltin chloride results in increased abundance of trimethyltin] which results in increased expression of IL6 mRNA]] (PMID 30993381)
- Spironolactone inhibits the reaction [[trimethyltin chloride results in increased abundance of trimethyltin] which results in increased expression of IL6 mRNA] (PMID 30993381)
- [trimethyltin chloride results in increased abundance of trimethyltin] which results in increased expression of IL6 mRNA (PMID 30993381)
- [trimethyltin chloride results in increased abundance of trimethyltin] which results in increased secretion of IL6 protein (PMID 30993381)
- magnolol inhibits the reaction [trimethyltin results in increased phosphorylation of MAPK8 protein] (PMID 26756313)
- magnolol inhibits the reaction [trimethyltin results in increased phosphorylation of MAPK9 protein] (PMID 26756313)
- 2-(4-morpholinyl)-8-phenyl-4H-1-benzopyran-4-one inhibits the reaction [rottlerin promotes the reaction [trimethyltin affects the localization of and results in increased activity of NFE2L2 protein]] (PMID 25895139)
- rottlerin promotes the reaction [trimethyltin affects the localization of and results in increased activity of NFE2L2 protein] (PMID 25895139)
- trimethyltin affects the localization of and results in increased activity of NFE2L2 protein (PMID 25895139)
- magnolol inhibits the reaction [trimethyltin results in increased phosphorylation of NFKBIA protein] (PMID 26756313)
- 2-(2-amino-3-methoxyphenyl)-4H-1-benzopyran-4-one inhibits the reaction [[trimethyltin chloride results in increased abundance of trimethyltin] which results in increased expression of NOS2 mRNA] (PMID 30993381)
- magnolol inhibits the reaction [trimethyltin results in increased expression of NOS2 protein] (PMID 26756313)
- SB 203580 inhibits the reaction [[trimethyltin chloride results in increased abundance of trimethyltin] which results in increased expression of NOS2 mRNA] (PMID 30993381)
- [trimethyltin chloride results in increased abundance of trimethyltin] which results in increased expression of NOS2 mRNA (PMID 30993381)
- rottlerin inhibits the reaction [trimethyltin results in increased expression of and results in increased cleavage of PRKCD protein] (PMID 25895139)
- trimethyltin results in increased expression of and results in increased cleavage of PRKCD protein (PMID 25895139)
- Resveratrol analog inhibits the reaction [[trimethyltin chloride results in increased abundance of trimethyltin] which affects the localization of RELA protein] (PMID 30993381)
- [trimethyltin chloride results in increased abundance of trimethyltin] which affects the localization of RELA protein (PMID 30993381)
- magnolol inhibits the reaction [trimethyltin results in increased secretion of TNF protein] (PMID 26756313)

Effects on cell and tissue processes:
- trimethyltin results in increased activation of cysteine-type endopeptidase activity involved in apoptotic process, in Cerebral Cortex, Neural Stem Cells, Cells, Cultured (PMID 25841707)
- 2-(4-morpholinyl)-8-phenyl-4H-1-benzopyran-4-one inhibits the reaction [rottlerin inhibits the reaction [trimethyltin results in decreased activation of protein kinase B activity]], in Hippocampus (PMID 25895139)
- rottlerin inhibits the reaction [trimethyltin results in decreased activation of protein kinase B activity], in Hippocampus (PMID 25895139)
- trimethyltin results in decreased activation of protein kinase B activity, in Hippocampus (PMID 25895139)
- trimethyltin results in increased apoptotic process, in Dentate Gyrus, Neurons (PMID 24002884)
- magnolol inhibits the reaction [trimethyltin results in increased astrocyte activation], in Hippocampus (PMID 26756313)
- trimethyltin results in increased astrocyte activation, in Hippocampus (PMID 26756313)
- trimethyltin results in decreased cell population proliferation, in Neural Stem Cells, Cell Line (PMID 22634143)
- [trimethyltin chloride results in increased abundance of trimethyltin] promotes the reaction [LEPR protein affects glutamate decarboxylase activity], in GABAergic Neurons (PMID 30993381)
- 2-(4-morpholinyl)-8-phenyl-4H-1-benzopyran-4-one inhibits the reaction [rottlerin inhibits the reaction [trimethyltin results in increased glutathione metabolic process]], in Hippocampus (PMID 25895139)
- 2-(4-morpholinyl)-8-phenyl-4H-1-benzopyran-4-one inhibits the reaction [rottlerin inhibits the reaction [[trimethyltin results in increased glutathione metabolic process] which results in decreased abundance of Glutathione]], in Hippocampus (PMID 25895139)
- 2-(4-morpholinyl)-8-phenyl-4H-1-benzopyran-4-one inhibits the reaction [rottlerin inhibits the reaction [[trimethyltin results in increased glutathione metabolic process] which results in increased abundance of Glutathione Disulfide]], in Hippocampus (PMID 25895139)
- rottlerin inhibits the reaction [trimethyltin results in increased glutathione metabolic process], in Hippocampus (PMID 25895139)
- rottlerin inhibits the reaction [[trimethyltin results in increased glutathione metabolic process] which results in decreased abundance of Glutathione], in Hippocampus (PMID 25895139)
- rottlerin inhibits the reaction [[trimethyltin results in increased glutathione metabolic process] which results in increased abundance of Glutathione Disulfide], in Hippocampus (PMID 25895139)
- trimethyltin results in increased glutathione metabolic process, in Hippocampus (PMID 25895139)
- [trimethyltin results in increased glutathione metabolic process] which results in decreased abundance of Glutathione, in Hippocampus (PMID 25895139)
- [trimethyltin results in increased glutathione metabolic process] which results in increased abundance of Glutathione Disulfide, in Hippocampus (PMID 25895139)
- rottlerin inhibits the reaction [trimethyltin results in increased lipid oxidation], in Hippocampus (PMID 25895139)
- rottlerin inhibits the reaction [[trimethyltin results in increased lipid oxidation] which results in increased abundance of Malondialdehyde], in Hippocampus (PMID 25895139)
- trimethyltin results in increased lipid oxidation, in Hippocampus (PMID 25895139)
- [trimethyltin results in increased lipid oxidation] which results in increased abundance of Malondialdehyde, in Hippocampus (PMID 25895139)
- magnolol inhibits the reaction [trimethyltin results in increased positive regulation of apoptotic DNA fragmentation], in Neural Stem Cells, Cell Line, Tumor (PMID 26756313)
- trimethyltin results in increased positive regulation of apoptotic DNA fragmentation, in Neural Stem Cells, Cell Line, Tumor (PMID 26756313)
- SB 203580 inhibits the reaction [trimethyltin results in increased positive regulation of cell death], in Neural Stem Cells, Cell Line, Tumor (PMID 26756313)
- magnolol inhibits the reaction [trimethyltin results in increased positive regulation of glial cell proliferation], in Hippocampus (PMID 26756313)
- trimethyltin results in increased positive regulation of glial cell proliferation, in Hippocampus (PMID 26756313)
- magnolol inhibits the reaction [trimethyltin results in increased positive regulation of JNK cascade], in Neural Stem Cells, Cell Line, Tumor (PMID 26756313)
- magnolol inhibits the reaction [trimethyltin results in increased positive regulation of JNK cascade], in Hippocampus (PMID 26756313)
- magnolol inhibits the reaction [trimethyltin results in increased positive regulation of JNK cascade], in Microglia, Cell Line (PMID 26756313)
- trimethyltin results in increased positive regulation of JNK cascade, in Neural Stem Cells, Cell Line, Tumor (PMID 26756313)
- trimethyltin results in increased positive regulation of JNK cascade, in Hippocampus (PMID 26756313)
- trimethyltin results in increased positive regulation of JNK cascade, in Microglia, Cell Line (PMID 26756313)
- magnolol inhibits the reaction [trimethyltin results in increased positive regulation of microglial cell activation], in Hippocampus (PMID 26756313)
- trimethyltin results in increased positive regulation of microglial cell activation, in Hippocampus (PMID 26756313)
- 2-(4-morpholinyl)-8-phenyl-4H-1-benzopyran-4-one inhibits the reaction [rottlerin inhibits the reaction [trimethyltin results in increased positive regulation of neuron apoptotic process]], in Hippocampus (PMID 25895139)
- magnolol inhibits the reaction [trimethyltin results in increased positive regulation of neuron apoptotic process], in Hippocampus (PMID 26756313)
- rottlerin inhibits the reaction [trimethyltin results in increased positive regulation of neuron apoptotic process], in Hippocampus (PMID 25895139)
- trimethyltin results in increased positive regulation of neuron apoptotic process, in Hippocampus (PMID 25895139, 26756313)
- magnolol inhibits the reaction [trimethyltin results in increased positive regulation of NF-kappaB transcription factor activity], in Microglia, Cell Line (PMID 26756313)
- trimethyltin results in increased positive regulation of NF-kappaB transcription factor activity, in Microglia, Cell Line (PMID 26756313)
- magnolol inhibits the reaction [trimethyltin results in increased positive regulation of nitric oxide biosynthetic process], in Microglia, Cell Line (PMID 26756313)
- trimethyltin results in increased positive regulation of nitric oxide biosynthetic process, in Microglia, Cell Line (PMID 26756313)
- magnolol inhibits the reaction [trimethyltin results in increased positive regulation of p38MAPK cascade], in Neural Stem Cells, Cell Line, Tumor (PMID 26756313)
- magnolol inhibits the reaction [trimethyltin results in increased positive regulation of p38MAPK cascade], in Hippocampus (PMID 26756313)
- magnolol inhibits the reaction [trimethyltin results in increased positive regulation of p38MAPK cascade], in Microglia, Cell Line (PMID 26756313)
- trimethyltin results in increased positive regulation of p38MAPK cascade, in Neural Stem Cells, Cell Line, Tumor (PMID 26756313)
- trimethyltin results in increased positive regulation of p38MAPK cascade, in Hippocampus (PMID 26756313)
- trimethyltin results in increased positive regulation of p38MAPK cascade, in Microglia, Cell Line (PMID 26756313)
- magnolol inhibits the reaction [trimethyltin results in increased positive regulation of reactive oxygen species biosynthetic process], in Neural Stem Cells, Cell Line, Tumor (PMID 26756313)
- magnolol inhibits the reaction [trimethyltin results in increased positive regulation of reactive oxygen species biosynthetic process], in Microglia, Cell Line (PMID 26756313)
- rottlerin inhibits the reaction [trimethyltin results in increased positive regulation of reactive oxygen species biosynthetic process], in Hippocampus, Synaptosomes (PMID 25895139)
- trimethyltin results in increased positive regulation of reactive oxygen species biosynthetic process, in Hippocampus, Synaptosomes (PMID 25895139)
- trimethyltin results in increased positive regulation of reactive oxygen species biosynthetic process, in Neural Stem Cells, Cell Line, Tumor (PMID 26756313)
- trimethyltin results in increased positive regulation of reactive oxygen species biosynthetic process, in Microglia, Cell Line (PMID 26756313)
- magnolol inhibits the reaction [trimethyltin results in increased protein oxidation], in Neural Stem Cells, Cell Line, Tumor (PMID 26756313)
- magnolol inhibits the reaction [trimethyltin results in increased protein oxidation], in Hippocampus (PMID 26756313)
- rottlerin inhibits the reaction [trimethyltin results in increased protein oxidation], in Hippocampus (PMID 25895139)
- trimethyltin results in increased protein oxidation, in Hippocampus (PMID 25895139, 26756313)
- trimethyltin results in increased protein oxidation, in Neural Stem Cells, Cell Line, Tumor (PMID 26756313)
- trimethyltin results in increased regulation of ERK1 and ERK2 cascade, in Neural Stem Cells, Cell Line, Tumor (PMID 26756313)
